Curated chemical-gene interactions, Comparative Toxicogenomics Database
Organism: Mus musculus

The compound results in decreased expression of mRNA:
- Acaca, Aplp1, Arrdc4, Asxl1, Aurka, Bcl3, Btg2, Ccdc50, Ccnd1, Col3a1, Cp, D17H6S56E-5, Dus3l, Eras, Fgf17, Fgg, Fndc3b, G6pc1, Gab1, Gba2, Glul, Gpihbp1, Helb, Icam1, Id3, Id4, Ikbke, Inhbb, Ints7, Itih3, Itih4, Kcne3, Klf10, Lama1, Lancl2, Mycn, Nsmf, Plat, Prdm14, Prkab1, Pus1, Rnf114, Serpinb6b, Serpind1, Sfxn1, Slc16a6, Slc39a14, Socs3, Sp5, Steap4, Tfeb, Trdmt1, Tstd1, Wdr31, Znrd2 (PMID 25270620)

The compound results in increased expression of mRNA:
- Abcc2, Abhd4, Afp, Ahcyl1, Akr1c19, Blvrb, Cbr1, Cbr3, Cds2, Commd3, Cyb5a, Ddit4l, Entpd5, Gclm, Gsr, Gsta2, Gsta4, Gsto1, H6pd, Hmox1, Htatip2, Ikbkg, Maoa, Me1, Nqo1, Pdrg1, Pgrmc1, Pir, Ptgr1, Ptpn14, Rnf14, Six4, Slc1a4, Spta1, Sptbn4, Sqstm1, Tbcel, Tmem209, Ugt2b35, Ypel5 (PMID 25270620)
- Fos, Gclc, Jun (PMID 10915739)
- Btg2, Srxn1 (PMID 22003191)
- Mmp12 (PMID 10216232)
- Prdx1 (PMID 9506838)
- Slc7a11 (PMID 12235164)

The compound results in decreased reduction of protein:
- Aldh2, Ckb, Csrp3, Dpysl2, Gsn, Hnrnph1, Hspa5, Zfp493 (PMID 19843705)

The compound results in increased reduction of protein:
- Ces1d, Ces2a, Gapdh, Hspa8, Krt75, Msn (PMID 19843705)

The compound results in increased activity of protein:
- Gclc (PMID 10915739)
- Nfe2l2 (PMID 30114225)

The compound results in increased expression of protein:
- Gclc (PMID 10915739)
- Srxn1 (PMID 27358234)

The compound affects the localization of protein:
- Nfe2l2 (PMID 12235164)
- Tesmin (PMID 12606435)

The compound affects the reduction of protein:
- Aldh1a1 (PMID 19843705)

The compound results in increased phosphorylation of protein:
- Jun (PMID 12774022)

Interactions in context:
- [the compound results in decreased abundance of Glutathione] which results in increased expression of BCL2 mRNA (PMID 22564015)
- the compound inhibits the reaction [TNF protein results in increased expression of BIRC3 mRNA] (PMID 12774022)
- NFE2L2 protein affects the reaction [the compound results in increased expression of BTG2 mRNA] (PMID 22003191)
- TRP53 protein affects the reaction [the compound results in increased expression of BTG2 mRNA] (PMID 22003191)
- [the compound results in decreased abundance of Glutathione] which results in decreased expression of GSTK1 mRNA (PMID 22564015)
- pyrazolanthrone inhibits the reaction [TNF protein promotes the reaction [the compound results in increased phosphorylation of JUN protein]] (PMID 12774022)
- TNF protein promotes the reaction [the compound results in increased phosphorylation of JUN protein] (PMID 12774022)
- NFE2L2 gene mutant form inhibits the reaction [the compound results in increased expression of SLC7A11 mRNA] (PMID 12235164)
- NFE2L2 protein affects the reaction [the compound results in increased expression of SRXN1 mRNA] (PMID 22003191)
- NFE2L2 results in decreased susceptibility to the compound (PMID 12235164)
- the compound inhibits the reaction [TNF protein results in increased expression of NFKBIA mRNA] (PMID 12774022)
- the compound inhibits the reaction [TNF protein results in increased expression of NOS2 mRNA] (PMID 12774022)
- the compound inhibits the reaction [TNF protein results in increased expression of NOS2 protein] (PMID 12774022)
- [the compound results in decreased abundance of Glutathione] which results in increased expression of OGG1 mRNA (PMID 22564015)
- [Acetylcysteine affects the abundance of Reactive Oxygen Species] inhibits the reaction [the compound results in increased expression of SRXN1 mRNA] (PMID 22003191)

Effects on cell and tissue processes:
- [the compound co-treated with TNF protein] results in increased apoptotic DNA fragmentation, in Hepatocytes, Cells, Cultured (PMID 12085349)
- [the compound co-treated with TNF protein] results in increased apoptotic process, in Hepatocytes, Cells, Cultured (PMID 12085349)
- the compound promotes the reaction [[Dactinomycin co-treated with TNF protein] results in increased apoptotic process], in Hepatocytes, Cells, Cultured (PMID 9797379)
- S-ethyl glutathione inhibits the reaction [[the compound co-treated with TNF protein] results in increased apoptotic process], in Hepatocytes, Cells, Cultured (PMID 12085349)
- S-Nitroso-N-Acetylpenicillamine inhibits the reaction [[TNF co-treated with the compound] results in increased apoptotic process], in Cells, Cultured, Hepatocytes (PMID 12774022)
- [TNF co-treated with the compound] results in increased apoptotic process, in Cells, Cultured, Hepatocytes (PMID 12774022)
- the compound results in increased cell death, in Muscle, Smooth, Embryonic Stem Cells (PMID 17163435)
- the compound results in decreased cell population proliferation, in 3T3-L1 Cells (PMID 19641610)
- S-ethyl glutathione inhibits the reaction [the compound results in decreased cell population proliferation], in 3T3-L1 Cells (PMID 19641610)
- the compound inhibits the reaction [[Tetradecanoylphorbol Acetate co-treated with Methylcholanthrene] results in increased glutathione biosynthetic process], in Embryonic Structures, Cell Line (PMID 24814887)
- the compound results in decreased glutathione biosynthetic process, in Liver (PMID 8966720)
- the compound results in decreased glutathione biosynthetic process, in Kidney (PMID 8966720)
- S-ethyl glutathione inhibits the reaction [the compound inhibits the reaction [[Tetradecanoylphorbol Acetate co-treated with Methylcholanthrene] results in increased glutathione biosynthetic process]], in Embryonic Structures, Cell Line (PMID 24814887)
- [the compound results in decreased abundance of Glutathione] which affects micronucleus organization, in Lymphoid Tissue, Cell Line, Tumor (PMID 22564015)
- the compound promotes the reaction [[Tetradecanoylphorbol Acetate co-treated with Methylcholanthrene] results in increased negative regulation of mitotic cell cycle], in Embryonic Structures, Cell Line (PMID 24814887)
- S-ethyl glutathione inhibits the reaction [the compound promotes the reaction [[Tetradecanoylphorbol Acetate co-treated with Methylcholanthrene] results in increased negative regulation of mitotic cell cycle]], in Embryonic Structures, Cell Line (PMID 24814887)
- the compound results in increased positive regulation of lymphocyte proliferation, in Lymph Nodes (PMID 33301901)
- [the compound co-treated with Tetradecanoylphorbol Acetate co-treated with Methylcholanthrene] results in increased reactive oxygen species metabolic process, in Embryonic Structures, Cell Line (PMID 24814887)
- S-ethyl glutathione inhibits the reaction [[the compound co-treated with Tetradecanoylphorbol Acetate co-treated with Methylcholanthrene] results in increased reactive oxygen species metabolic process], in Embryonic Structures, Cell Line (PMID 24814887)
- the compound affects response to stress, in Peritoneum, Macrophages, Cells, Cultured (PMID 8499460)

Compound: diethyl maleate (MeSH C014476)
